Organism: Mus musculus (Mouse)

Member: Nuclear protein localization protein 4 homolog, gene Nploc4, UniProt P60670
  Location: Cytoplasm, cytosol. Endoplasmic reticulum. Nucleus
  Function: The ternary complex containing UFD1, VCP and NPLOC4 binds ubiquitinated proteins and is necessary for the export of misfolded proteins from the ER to the cytoplasm, where they are degraded by the proteasome. The NPLOC4-UFD1-VCP complex regulates spindle disassembly at the end of mitosis and is necessary for the formation of a closed nuclear envelope (By similarity). Acts as a negative regulator of type I interferon production via the complex formed with VCP and UFD1, which binds to RIGI and recruits RNF125 to promote ubiquitination and degradation of RIGI (By similarity).
Member: TNF receptor-associated factor 4, gene Traf4, UniProt Q61382, EC 2.3.2.27
  S-ubiquitinyl-[E2 ubiquitin-conjugating enzyme]-L-cysteine + [acceptor protein]-L-lysine = [E2 ubiquitin-conjugating enzyme]-L-cysteine + N(6)-ubiquitinyl-[acceptor protein]-L-lysine.
  Location: Cytoplasm. Nucleus. Cytoplasm, perinuclear region. Cell junction, tight junction. Cell membrane; Peripheral membrane protein; Cytoplasmic side. Cytoplasm, cytoskeleton
  Evidence for the pathway: by similarity
Member: Ubiquitin recognition factor in ER-associated degradation protein 1, gene Ufd1, UniProt P70362
  Location: Nucleus. Cytoplasm, cytosol
  Function: Essential component of the ubiquitin-dependent proteolytic pathway which degrades ubiquitin fusion proteins. The ternary complex containing UFD1, VCP and NPLOC4 binds ubiquitinated proteins and is necessary for the export of misfolded proteins from the ER to the cytoplasm, where they are degraded by the proteasome. The NPLOC4-UFD1-VCP complex regulates spindle disassembly at the end of mitosis and is necessary for the formation of a closed nuclear envelope. It may be involved in the development of some ectoderm-derived structures (By similarity). Acts as a negative regulator of type I interferon production via the complex formed with VCP and NPLOC4, which binds to RIGI and recruits RNF125 to promote ubiquitination and degradation of RIGI (By similarity).
  Evidence for the pathway: by similarity

Pathway: proteasomal ubiquitin-dependent pathway (protein degradation) in Mus musculus (Mouse).
